Text mining of the figure suggests these Homo sapiens genes: TLR4, IL1B, GSDMD, HMGB1
Text mining of the figure suggests these Mus musculus genes: Tlr4, Gsdmd, smc, Hmgb1

Caption: Inflammasome action in the lung vascular environment. Immune cells (such as macrophages) and non-immune cells (endothelial cells) can respond to stress, activate the inflammasome pathway and undergo pyroptosis. The release of pro-inflammatory cytokines through the GSDMD pore, such as IL-1B, can propagate inflammation in neighboring cells by inducing their own transcription in a paracrine fashion. As such, the innate immune response can be amplified through the lung vasculature. In addition, these activated cells can (1) release other potent signaling molecules, such as HMGB1, into the environment following lytic cell death, (2) increase smooth muscle cell (SMC) proliferation in the medial layer of the vessel, and (3) release cytokines such as IL-6 that recruit other inflammatory cells to the vessel wall. Overall, this creates a vicious inflammatory cycle that, over time, contributes to the characteristic pulmonary vascular remodeling seen in PAH patients.
Paper: Inflammasome Activation in Pulmonary Arterial Hypertension. Anna Foley, et al. Front Med (Lausanne). 2021;8:826557. PMC8792742, F2
Pathway figure: Inflammasome Activation in Pulmonary Arterial Hypertension
